Nitric oxide reduction in Salmonella choleraesuis (strain SC-B67)

Class: Nitrogen metabolism

Member: Anaerobic nitric oxide reductase transcription regulator NorR, gene norR (SCH_2772), UniProt Q57KT4
  Function: Required for the expression of anaerobic nitric oxide (NO) reductase, acts as a transcriptional activator for at least the norVW operon. Activation also requires sigma-54.
  Evidence for the pathway: by sequence model
Member: Anaerobic nitric oxide reductase flavorubredoxin, gene norV (SCH_2773), UniProt Q57KT3
  Cofactors: Fe cation, FMN
  Location: Cytoplasm
  Function: Anaerobic nitric oxide reductase; uses NADH to detoxify nitric oxide (NO), protecting several 4Fe-4S NO-sensitive enzymes. Has at least 2 reductase partners, only one of which (NorW, flavorubredoxin reductase) has been identified. NO probably binds to the di-iron center; electrons enter from the NorW at rubredoxin and are transferred sequentially to the FMN center and the di-iron center. Also able to function as an aerobic oxygen reductase.
  Evidence for the pathway: by sequence model
Member: Nitric oxide reductase FlRd-NAD(+) reductase, gene norW (SCH_2774), UniProt Q57KT2, EC 1.18.1.-
  2 reduced [nitric oxide reductase rubredoxin domain] + NAD(+) + H(+) = 2 oxidized [nitric oxide reductase rubredoxin domain] + NADH [RHEA:42960]
  Cofactors: FAD
  Location: Cytoplasm
  Function: One of at least two accessory proteins for anaerobic nitric oxide (NO) reductase. Reduces the rubredoxin moiety of NO reductase.
  Evidence for the pathway: by sequence model
